A KEGG ortholog group

[Functional classification]
* KEGG Orthology (KO) > Not Included in Pathway or Brite > Unclassified: genetic information processing > Viral proteins

Name of this ortholog: Chlorovirus GIY-YIG catalytic domain-containing endonuclease
KEGG ortholog K27553
